S-phase signaling pathways inferred with different heuristics
BowTieBuilder: modeling signal transduction pathways. Jochen Supper, et al. BMC Syst Biol. 2009;3:67-67. PMC2712453, Figure 3

S-phase signaling pathways inferred with different heuristics. The membrane-bound proteins are depicted at the top, the TFs are at the bottom and the inferred proteins in the middle. Proteins that occur in the KEGG pathway but not inferred by any heuristic are depicted in gray. The varying core proteins are indicated through gray boxes, which provide their bow tie score. All recall and precision values are provided in Table 1.

Automatic matches of the figure's words to Homo sapiens gene names (unchecked): CDC45, FAR1, CDC6, CDO1
